Tyrosine degradation pathway
Musculoskeletal Manifestations of Alkaptonuria: A Case-Based Review of Literature. Alexander Muacevic, et al. Cureus. 2025 Aug 23;17(8). PMC12456932, F13

Reference: [1]
